Members of one enzyme class:

- nitrite dismutase. 3 nitrite + 2 H(+) = 2 nitric oxide + nitrate + H2O

These make up enzyme class EC 1.7.6.-: Oxidoreductases > Acting on other nitrogenous compounds as donors > With a nitrogenous group as acceptor.
